MNXR131561: reaction in the MetaNetX namespace

Reaction: 5-Androstene-3beta,17alpha-diol + NADP(+) = 3beta-hydroxyandrost-5-en-17-one + NADPH
Not balanced or not checked.
EC numbers: 1.1.1

The same reaction in each source database:
- SABIO-RK 12881: H+ + NADPH + 3beta-Hydroxyandrost-5-en-17-one = NADP+ + 5-Androstene-3beta,17alpha-diol
